MIBiG BGC0000263: ravidomycin

Organism: Streptomyces ravidus (NCBI taxon 691266)
Biosynthetic class: PKS
Locus: FN565485.1
Annotation: completeness unknown, quality questionable.

Compounds
ravidomycin: C31H33NO9, 563.2155 Da; SMILES C[C@@H]1[C@@H]([C@@H]([C@H](C(O1)C2=C3C(=C(C=C2)O)C(=CC4=C3OC(=O)C5=CC(=CC(=C54)OC)C=C)OC)O)N(C)C)OC(=O)C; bioactivity: antibacterial, antifungal, cytotoxic; database ids pubchem:126647

Genes, in cluster order
ravX8 (CBH32788.1; 564 aa, - strand): hypothetical protein
ravW (CBH32789.1; 247 aa, - strand): putative N-acetyltransferase
ravX7 (CBH32790.1; 126 aa, - strand): hypothetical protein
ravRM (CBH32791.1; 776 aa, - strand): putative dehydrogenase. predicted role: biosynthetic, additional
ravOII (CBH32792.1; 231 aa, - strand): putative anthrone oxygenase
ravMT (CBH32793.1; 339 aa, - strand): putative O-methyltransferase. predicted role: biosynthetic, additional
ravAMT (CBH32794.1; 369 aa, - strand): putative aminotransferase. predicted role: biosynthetic, additional; domain order Aminotran_5
ravIM (CBH32795.1; 156 aa, - strand): putative keto-isomerase
ravNMT (CBH32796.1; 265 aa, - strand): putative N,N-dimethyltransferase. predicted role: biosynthetic, additional
ravGT (CBH32797.1; 379 aa, - strand): putative C-glycosyltransferase. predicted role: biosynthetic, additional; domains MGT
ravX6 (CBH32798.1; 55 aa, + strand): hypothetical protein
ravD (CBH32799.1; 355 aa, + strand): putative NDP-glucose synthase. predicted role: biosynthetic, additional; domains NTP_transf_3
ravE (CBH32800.1; 328 aa, + strand): NDP-glucose-4,6-dehydratase. predicted role: biosynthetic, additional; domain order NAD_binding_4
ravX5 (CBH32801.1; 201 aa, + strand): putative regulatory gene. predicted role: regulatory
ravJ (CBH32802.1; 289 aa, + strand): hypothetical protein
ravQ (CBH32803.1; 330 aa, - strand): putative acyltransferase. predicted role: biosynthetic, additional; domain order PKS_AT
ravP (CBH32804.1; 323 aa, - strand): putative acyltransferase. predicted role: biosynthetic, additional; domain order PKS_AT
ravY (CBH32805.1; 72 aa, - strand): putative ferrodoxin protein. predicted role: other
ravOIII (CBH32806.1; 394 aa, - strand): putative cytochrome p450 monooxygenase. predicted role: biosynthetic, additional; domains p450
ravC (CBH32807.1; 86 aa, - strand): putative acyl carrier protein. predicted role: biosynthetic, additional; domain order ACP
ravB (CBH32808.1; 401 aa, - strand): putative chain length factor. predicted role: biosynthetic; domain order PKS_KS(Iterative-KS)
ravA (CBH32809.1; 423 aa, - strand): putative ketoacyl synthase. predicted role: biosynthetic; domain order PKS_KS(Iterative-KS)
ravOIV (CBH32810.1; 520 aa, - strand): putative oxygenase. predicted role: biosynthetic, additional
ravK (CBH32811.1; 315 aa, - strand): putative aromatase/cyclase. predicted role: biosynthetic, additional; domain order Polyketide_cyc2 - Polyketide_cyc
ravC1 (CBH32812.1; 82 aa, - strand): putative acyl carrier protein. predicted role: biosynthetic, additional; domain order ACP
ravG (CBH32813.1; 108 aa, - strand): putative cyclase. predicted role: biosynthetic, additional
ravOI (CBH32814.1; 503 aa, - strand): putative monooxygenase. predicted role: biosynthetic, additional
ravH (CBH32815.1; 189 aa, - strand): putative NADPH-dependent FMN reductase
ravV (CBH32816.1; 107 aa, - strand): hypothetical protein
ravX4 (CBH32817.1; 161 aa, + strand): putative regulatory protein
ravF (CBH32818.1; 261 aa, - strand): putative ketoreductase. predicted role: biosynthetic, additional; domain order PKS_KR
ravX3 (CBH32819.1; 65 aa, + strand): hypothetical protein
ravX2 (CBH32820.1; 270 aa, - strand): hypothetical protein
ravX1 (CBH32821.1; 325 aa, + strand): putative phenylacetate-CoA oxygenase
ravX (CBH32822.1; 106 aa, + strand): putative phenylacetic acid degradation protein

References: PMID 20140934